Pathway figure: Interleukin-1-induced NFKB Activation Is NEMO-dependent but Does Not Require IKKB
Paper: Interleukin-1-induced NF-κB Activation Is NEMO-dependent but Does Not Require IKKβ. Laura A. Solt, et al. J Biol Chem. ;282(12):8724-8733. PMC2824644, FIGURE 7
Text mining of the figure suggests these Homo sapiens genes: CHUK, IKBKB, IL1A, IKBKG, TNF, IL1B

Caption: Our findings verify that TNF-induced IκBα degradation and classical NF-κB activation is critically dependent upon NEMO and IKKβ (left). Similarly, IL-1 signaling absolutely requires intact NEMO (right). However, IL-1-induced IκBα degradation, NF-κB nuclear translocation, and NF-κB transcriptional activity occurs in the absence of IKKβ, demonstrating that NEMO and IKKα can form a signaling complex capable of activating the classical NF-κB pathway in response to certain pro-inflammatory stimuli.
